Signaling switch between hyperglycemia and normoglycemia
Down-regulation of Insulin Receptor Substrate 1 during Hyperglycemia Induces Vascular Smooth Muscle Cell Dedifferentiation. Gang Xi, et al. J Biol Chem. 2017 Feb 3;292(5):2009-2020. PMC5290970, F8

Signaling switch between hyperglycemia and normoglycemia. During hyperglycemia, IRS-1 is down-regulated, and a signaling complex that includes SHP-2, p52shc, and Grb2 localizes on SHPS-1 in response to IGF-I receptor-mediated SHPS-1 tyrosine phosphorylation. This leads to MAPK and PI3K activation as well as specific pathophysiologic changes in vascular cell function. During normoglycemia, IGF-I signaling is mediated via the IRS-1/PI3K-dependent pathway, and the SHPS-1 signaling complex is not assembled. An important function of IRS-1 is to maintain vascular smooth muscle cell differentiation.

Possible Homo sapiens genes, matched automatically to the figure's text: GRB2, IRS1, PI3
